Organism: Xanthomonas campestris pv. campestris (strain 8004)

Sub-pathway: D-glyceraldehyde 3-phosphate and glycerone phosphate from D-glucose
Step 2 of 4: Glucose-6-phosphate isomerase, gene pgi (XC_2465), UniProt Q4UTV8, EC 5.3.1.9
  alpha-D-glucose 6-phosphate = beta-D-fructose 6-phosphate [RHEA:11816]
  Location: Cytoplasm
  Function: Catalyzes the reversible isomerization of glucose-6-phosphate to fructose-6-phosphate.
  Evidence for the pathway: by sequence model

Sub-pathway: D-glyceraldehyde 3-phosphate from glycerone phosphate
Step 1 of 1: Triosephosphate isomerase, gene tpiA (XC_1587), UniProt Q4UWC0, EC 5.3.1.1
  D-glyceraldehyde 3-phosphate = dihydroxyacetone phosphate [RHEA:18585]
  Location: Cytoplasm
  Evidence for the pathway: by sequence model

Sub-pathway: pyruvate from D-glyceraldehyde 3-phosphate
Step 2 of 5: Phosphoglycerate kinase, gene pgk (XC_0976), UniProt Q4UY23, EC 2.7.2.3
  (2R)-3-phosphoglycerate + ATP = (2R)-3-phospho-glyceroyl phosphate + ADP [RHEA:14801]
  Location: Cytoplasm
  Evidence for the pathway: by sequence model
Step 3 of 5: 2,3-bisphosphoglycerate-dependent phosphoglycerate mutase, gene gpmA (XC_1404), UniProt Q4UWV1, EC 5.4.2.11
  (2R)-2-phosphoglycerate = (2R)-3-phosphoglycerate [RHEA:15901]
  Function: Catalyzes the interconversion of 2-phosphoglycerate and 3-phosphoglycerate.
  Evidence for the pathway: by sequence model
Step 4 of 5: Enolase, gene eno (XC_2531), UniProt Q4UTP2, EC 4.2.1.11
  (2R)-2-phosphoglycerate = phosphoenolpyruvate + H2O [RHEA:10164]
  Cofactors: Mg(2+)
  Location: Cytoplasm. Secreted. Cell surface
  Evidence for the pathway: by sequence model

Pathway: glycolysis (carbohydrate degradation) in Xanthomonas campestris pv. campestris (strain 8004).
